Regulon: sll5086 regulon
Species: Synechococcus elongatus PCC 7942
Database: RegPrecise 3
Regulator family: GntR/MocR
Regulator locus tag: Synpcc7942_1725
Regulog: sll5086 - Cyanobacteria
Regulator type: Transcription factor
Size: 1 genes in 1 operons
Method: comparative genomics reconstruction; positions are relative to the first gene's start codon

Regulated operons:
Operon Cyan7425_2936
  Site: ACAGTT-(19)-ACAGTT-(11)-AACTGT-(7)-GCAATT at -201 (score 16.1)
  Cyan7425_2936 (Synpcc7942_1724): hypothetical protein
